Rnase9 (MGI:MGI:3057273)
Organism: Mus musculus
Type: Gene Ontology causal activity model

Annotated activities:
- Rnase9 acts causally upstream of or within positive regulation of flagellated sperm motility involved in capacitation [mutant phenotype: PMID 24719258]
Other statements:
- Rnase9 has no recorded location [no data found: GO_REF:0000015]